Reaction: Succinate + Cystathionine <-> L-Cysteine + O-Succinyl-L-homoserine (SABIO-RK)
Pathways: Sulfur metabolism
KEGG Reaction: R02508